Glutathione S-transferase-like protein tpcF (gene TPCF, UniProt Q4WQZ2, HMDBP12606); also called Trypacidin synthesis protein E

Organism: Aspergillus fumigatus Af293
EC: 2.5.1.-
Specific function: Glutathione S-transferase-like protein; part of the gene cluster that mediates the biosynthesis of trypacidin, a mycotoxin with antiprotozoal activity and that plays a role in the infection process (PubMed:26278536, PubMed:26242966). The pathway begins with the synthesis of atrochrysone thioester by the polyketide synthase (PKS) tpcC (PubMed:26242966). The atrochrysone carboxyl ACP thioesterase tpcB then breaks the thioester bond and releases the atrochrysone carboxylic acid from tpcC (PubMed:26242966). The decarboxylase tpcK converts atrochrysone carboxylic acid to atrochrysone which is further reduced into emodin anthrone (PubMed:26242966). The next step is performed by the emodin anthrone oxygenase tpcL that catalyzes the oxidation of emodinanthrone to emodin (PubMed:26242966). Emodin O-methyltransferase encoded by tpcA catalyzes methylation of the 8-hydroxy group of emodin to form questin (PubMed:26242966). Ring cleavage of questin by questin oxidase tpcI leads to desmethylsulochrin via several intermediates including questin epoxide (By similarity). Another methylation step catalyzed by tpcM leads to the formation of sulochrin which is further converted to monomethylsulfochrin by tpcH. Finally, the tpcJ catalyzes the conversion of monomethylsulfochrin to trypacidin (PubMed:26242966). Trypacidin is toxic for human pulmonary and bronchial epithelial cells by initiating the intracellular formation of nitric oxide (NO) and hydrogen peroxide (H(2)O(2)), thus triggering host necrotic cell death (PubMed:22319557). The trypacidin pathway is also able to produce endocrocin via a distinct route from the endocrocin Enc pathway (PubMed:26242966).
Domains: GST_C (PF00043), GST_N_3 (PF13417)

Pathways:
Glutathione metabolism (map00480)

Associated metabolites:
Anthrone

Gene Ontology:
Biological process: glutathione metabolic process
Molecular function: glutathione peroxidase activity; glutathione transferase activity

References:
PMID 16372009, PMID 22319557, PMID 26278536, PMID 26242966